Curated chemical-gene interactions, Comparative Toxicogenomics Database
Organism: Homo sapiens

The compound affects the localization of protein:
- DRD1 (PMID 15985612)

Interactions in context:
- the compound binds to and results in increased activity of DRD1 protein (PMID 15985612)
- SCH 23390 inhibits the reaction [the compound affects the localization of DRD1 protein] (PMID 15985612)
- SCH 23390 inhibits the reaction [the compound results in increased activity of DRD1 protein] (PMID 15985612)

Compound: dinapsoline (MeSH C097827)
